Equation: UMP + ATP = UDP + ADP
Left side:
- UMP [uridine 5'-monophosphate(2−)]: CHEBI:57865; formula C9H11N2O9P, charge -2; SMILES O=c1ccn([C@@H]2O[C@H](COP(=O)([O-])[O-])[C@@H](O)[C@H]2O)c(=O)[nH]1
- ATP [ATP(4−)]: CHEBI:30616; formula C10H12N5O13P3, charge -4; SMILES Nc1ncnc2c1ncn2[C@@H]1O[C@H](COP(=O)([O-])OP(=O)([O-])OP(=O)([O-])[O-])[C@@H](O)[C@H]1O
Right side:
- UDP [UDP(3−)]: CHEBI:58223; formula C9H11N2O12P2, charge -3; SMILES O=c1ccn([C@@H]2O[C@H](COP(=O)([O-])OP(=O)([O-])[O-])[C@@H](O)[C@H]2O)c(=O)[nH]1
- ADP [ADP(3−)]: CHEBI:456216; formula C10H12N5O10P2, charge -3; SMILES Nc1ncnc2c1ncn2[C@@H]1O[C@H](COP(=O)([O-])OP(=O)([O-])[O-])[C@@H](O)[C@H]1O
Reaction SMILES (left to right): O=C1C=CN([C@@H]2O[C@H](COP(=O)([O-])[O-])[C@@H](O)[C@H]2O)C(=O)N1.NC1=NC=NC2=C1N=CN2[C@@H]1O[C@H](COP(=O)([O-])OP(=O)([O-])OP(=O)([O-])[O-])[C@@H](O)[C@H]1O>>O=C1C=CN([C@@H]2O[C@H](COP(=O)([O-])OP(=O)([O-])[O-])[C@@H](O)[C@H]2O)C(=O)N1.NC1=NC=NC2=C1N=CN2[C@@H]1O[C@H](COP(=O)([O-])OP(=O)([O-])[O-])[C@@H](O)[C@H]1O
Status: approved, chemically balanced.
Specific form of: a ribonucleoside 5'-phosphate + ATP = a ribonucleoside 5'-diphosphate + ADP (RHEA:24036)

- Methanosphaera stadtmanae (strain ATCC 43021 / DSM 3091 / JCM 11832 / MCB-3): pyrH (Q2NEL4; by sequence model)
- Methanospirillum hungatei JF-1 (strain ATCC 27890 / DSM 864 / NBRC 100397 / JF-1): pyrH (Q2FR36; by sequence model)
- Methanothermobacter thermautotrophicus (strain ATCC 29096 / DSM 1053 / JCM 10044 / NBRC 100330 / Delta H) (Methanobacterium thermoautotrophicum): pyrH (O26965; by sequence model)
- Methanothrix thermoacetophila (strain DSM 6194 / JCM 14653 / NBRC 101360 / PT) (Methanosaeta thermophila): pyrH (A0B8B0; by sequence model)
- Methylibium petroleiphilum (strain ATCC BAA-1232 / LMG 22953 / PM1): pyrH (A2SH96; by sequence model)
- Methylobacillus flagellatus (strain ATCC 51484 / DSM 6875 / VKM B-1610 / KT): pyrH (Q1H141; by sequence model)
- Methylococcus capsulatus (strain ATCC 33009 / NCIMB 11132 / Bath): pyrH (Q60BA8; by sequence model)
- Moorella thermoacetica (strain ATCC 39073 / JCM 9320): pyrH (Q2RJP1; by sequence model)
- Mus musculus (Mouse): Cmpk1 (Q9DBP5; by sequence model)
- Mycobacterium avium (strain 104): pyrH (A0QJ19; by sequence model)
- Mycobacterium bovis (strain ATCC BAA-935 / AF2122/97): pyrH (P65930; by sequence model)
- Mycobacterium bovis (strain BCG / Pasteur 1173P2): pyrH (A1KMM7; by sequence model)
- Mycobacterium leprae (strain TN): pyrH (O33045; by sequence model)
- Mycobacterium sp. (strain JLS): pyrH (A3PXZ4; by sequence model)
- Mycobacterium sp. (strain KMS): pyrH (A1UEJ0; by sequence model)
- Mycobacterium sp. (strain MCS): pyrH (Q1BAH2; by sequence model)
- Mycobacterium tuberculosis (strain ATCC 25177 / H37Ra): pyrH (A5U6N8; by sequence model)
- Mycobacterium tuberculosis (strain ATCC 25618 / H37Rv): pyrH (P9WHK5; by sequence model)
- Mycobacterium tuberculosis (strain CDC 1551 / Oshkosh): pyrH (P9WHK4; by sequence model)
- Mycolicibacterium paratuberculosis (strain ATCC BAA-968 / K-10) (Mycobacterium paratuberculosis): pyrH (Q73VR6; by sequence model)
- Mycolicibacterium smegmatis (strain ATCC 700084 / mc(2)155) (Mycobacterium smegmatis): pyrH (A0QVD9; by sequence model)
- Mycolicibacterium vanbaalenii (strain DSM 7251 / JCM 13017 / BCRC 16820 / KCTC 9966 / NRRL B-24157 / PYR-1) (Mycobacterium vanbaalenii): pyrH (A1T784; by sequence model)
- Mycoplasma capricolum subsp. capricolum (strain California kid / ATCC 27343 / NCTC 10154): pyrH (Q2SSA5; by sequence model)
- Mycoplasma mobile (strain ATCC 43663 / 163K / NCTC 11711) (Mesomycoplasma mobile): pyrH (Q6KIN6; by sequence model)
- Mycoplasmoides gallisepticum (strain R(low / passage 15 / clone 2)) (Mycoplasma gallisepticum): pyrH (Q7NC20; by sequence model)
- Mycoplasmoides genitalium (strain ATCC 33530 / DSM 19775 / NCTC 10195 / G37) (Mycoplasma genitalium): pyrH (P47672; by sequence model)
- Mycoplasmoides pneumoniae (strain ATCC 29342 / M129 / Subtype 1) (Mycoplasma pneumoniae): pyrH (P75165; by sequence model)
- Mycoplasmopsis pulmonis (strain UAB CTIP) (Mycoplasma pulmonis): pyrH (Q98QZ0; by sequence model)
- Mycoplasmopsis synoviae (strain 53) (Mycoplasma synoviae): pyrH (Q4A587; by sequence model)
- Myxococcus xanthus (strain DK1622): pyrH (Q1D1I1; by sequence model)
- Natronomonas pharaonis (strain ATCC 35678 / DSM 2160 / CIP 103997 / JCM 8858 / NBRC 14720 / NCIMB 2260 / Gabara) (Halobacterium pharaonis): pyrH (Q3IRL6; by sequence model)
- Neisseria gonorrhoeae (strain ATCC 700825 / FA 1090): pyrH (Q5F5F5; by sequence model)
- Neisseria meningitidis serogroup A / serotype 4A (strain DSM 15465 / Z2491): pyrH (P65931; by sequence model)
- Neisseria meningitidis serogroup B (strain ATCC BAA-335 / MC58): pyrH (P65932)
- Neisseria meningitidis serogroup C / serotype 2a (strain ATCC 700532 / DSM 15464 / FAM18): pyrH (A1KWH8; by sequence model)
- Nitratidesulfovibrio vulgaris (strain ATCC 29579 / DSM 644 / CCUG 34227 / NCIMB 8303 / VKM B-1760 / Hildenborough) (Desulfovibrio vulgaris): pyrH (Q72DQ8; by sequence model)
- Nitratidesulfovibrio vulgaris (strain DP4) (Desulfovibrio vulgaris): pyrH (A1VFB1; by sequence model)
- Nitratiruptor sp. (strain SB155-2): pyrH (A6Q311; by sequence model)
- Nitrobacter hamburgensis (strain DSM 10229 / NCIMB 13809 / X14): pyrH (Q1QMN5; by sequence model)
- Nitrobacter winogradskyi (strain ATCC 25391 / DSM 10237 / CIP 104748 / NCIMB 11846 / Nb-255): pyrH (Q3SRH4; by sequence model)
- Nitrosococcus oceani (strain ATCC 19707 / BCRC 17464 / JCM 30415 / NCIMB 11848 / C-107): pyrH (Q3JCX3; by sequence model)
- Nitrosomonas europaea (strain ATCC 19718 / CIP 103999 / KCTC 2705 / NBRC 14298): pyrH (Q82TZ7; by sequence model)
- Nitrosomonas eutropha (strain DSM 101675 / C91 / Nm57): pyrH (Q0AEH6; by sequence model)
- Nitrosospira multiformis (strain ATCC 25196 / NCIMB 11849 / C 71): pyrH (Q2YBA5; by sequence model)
- Nocardia farcinica (strain IFM 10152): pyrH (Q5YS63; by sequence model)
- Nocardioides sp. (strain ATCC BAA-499 / JS614): pyrH (A1SLQ8; by sequence model)
- Nostoc sp. (strain PCC 7120 / SAG 25.82 / UTEX 2576): pyrH (Q8YXK5; by sequence model)
- Novosphingobium aromaticivorans (strain ATCC 700278 / DSM 12444 / CCUG 56034 / CIP 105152 / NBRC 16084 / F199): pyrH (Q2G8K8; by sequence model)
- Oceanobacillus iheyensis (strain DSM 14371 / CIP 107618 / JCM 11309 / KCTC 3954 / HTE831): pyrH (Q8EQV1; by sequence model)
- Oenococcus oeni (strain ATCC BAA-331 / PSU-1): pyrH (Q04F86; by sequence model)
- Oleidesulfovibrio alaskensis (strain ATCC BAA-1058 / DSM 17464 / G20) (Desulfovibrio alaskensis): pyrH (Q313G6; by sequence model)
- Onion yellows phytoplasma (strain OY-M): pyrH (Q6YR50; by sequence model)
- Orientia tsutsugamushi (strain Boryong) (Rickettsia tsutsugamushi): pyrH (A5CD80; by sequence model)
- Oryza sativa subsp. japonica (Rice): Os06g0109600 (Q5VRN0; by sequence model); Os02g0778400 (Q6K7H2; by sequence model); URA6 (Q7XI40; by sequence model); Os04g0105500 (Q7XMI0; by sequence model)
- Paenarthrobacter aurescens (strain TC1): pyrH (A1R4W1; by sequence model)
- Parabacteroides distasonis (strain ATCC 8503 / DSM 20701 / CIP 104284 / JCM 5825 / NCTC 11152): pyrH (A6LHB0; by sequence model)
- Paraburkholderia xenovorans (strain LB400): pyrH (Q13XB8; by sequence model)
- Paracidovorax citrulli (strain AAC00-1) (Acidovorax citrulli): pyrH (A1TN71; by sequence model)
- Paracoccus denitrificans (strain Pd 1222): pyrH (A1B965; by sequence model)
- Paracoccus zeaxanthinifaciens: pyrH (P59005; by sequence model)
- Paramagnetospirillum magneticum (strain ATCC 700264 / AMB-1) (Magnetospirillum magneticum): pyrH (Q2W4C5; by sequence model)
- Parasynechococcus marenigrum (strain WH8102): pyrH (Q7U5F5; by sequence model)
- Parvibaculum lavamentivorans (strain DS-1 / DSM 13023 / NCIMB 13966): pyrH (A7HY17; by sequence model)
- Pasteurella multocida (strain Pm70): pyrH (Q9CJL5; by sequence model)
- Pectobacterium atrosepticum (strain SCRI 1043 / ATCC BAA-672) (Erwinia carotovora subsp. atroseptica): pyrH (Q6D8E1; by sequence model)
- Pediococcus pentosaceus (strain ATCC 25745 / CCUG 21536 / LMG 10740 / 183-1w): pyrH (Q03FT4; by sequence model)
- Pelobacter propionicus (strain DSM 2379 / NBRC 103807 / OttBd1): pyrH (A1AQN4; by sequence model)
- Phocaeicola vulgatus (strain ATCC 8482 / DSM 1447 / JCM 5826 / CCUG 4940 / NBRC 14291 / NCTC 11154) (Bacteroides vulgatus): pyrH (A6L1I4; by sequence model)
- Photobacterium profundum (strain SS9): pyrH (Q6LN26; by sequence model)
- Photorhabdus laumondii subsp. laumondii (strain DSM 15139 / CIP 105565 / TT01) (Photorhabdus luminescens subsp. laumondii): pyrH (Q7N8P5; by sequence model)
- Picrophilus torridus (strain ATCC 700027 / DSM 9790 / JCM 10055 / NBRC 100828 / KAW 2/3): pyrH (Q6KZ23; by sequence model)
- Polaromonas naphthalenivorans (strain CJ2): pyrH (A1VN42; by sequence model)
- Polaromonas sp. (strain JS666 / ATCC BAA-500): pyrH (Q12A33; by sequence model)
- Porphyromonas gingivalis (strain ATCC BAA-308 / W83): pyrH (Q7MTP5; by sequence model)
- Prochlorococcus marinus (strain AS9601): pyrH (A2BQ03; by sequence model)
- Prochlorococcus marinus (strain MIT 9215): pyrH (A8G3N7; by sequence model)
- Prochlorococcus marinus (strain MIT 9301): pyrH (A3PBP6; by sequence model)
- Prochlorococcus marinus (strain MIT 9303): pyrH (A2C7Q3; by sequence model)
- Prochlorococcus marinus (strain MIT 9312): pyrH (Q31C12; by sequence model)
- Prochlorococcus marinus (strain MIT 9313): pyrH (Q7V6C2; by sequence model)
- Prochlorococcus marinus (strain MIT 9515): pyrH (A2BVI4; by sequence model)
- Prochlorococcus marinus (strain NATL1A): pyrH (A2C0Y1; by sequence model)
- Prochlorococcus marinus (strain NATL2A): pyrH (Q46GQ4; by sequence model)
- Prochlorococcus marinus (strain SARG / CCMP1375 / SS120): pyrH (Q7VD61; by sequence model)
- Prochlorococcus marinus subsp. pastoris (strain CCMP1986 / NIES-2087 / MED4): pyrH (Q7V2F8; by sequence model)
- Protochlamydia amoebophila (strain UWE25): pyrH (Q6M9Z8; by sequence model)
- Prunus armeniaca (Apricot) (Armeniaca vulgaris): (O24464; by sequence model)
- Pseudoalteromonas atlantica (strain T6c / ATCC BAA-1087): pyrH (Q15WG1; by sequence model)
- Pseudoalteromonas translucida (strain TAC 125): pyrH (Q3IIX6; by sequence model)
- Pseudomonas aeruginosa (strain ATCC 15692 / DSM 22644 / CIP 104116 / JCM 14847 / LMG 12228 / 1C / PRS 101 / PAO1): pyrH (O82852; by sequence model)
- Pseudomonas aeruginosa (strain UCBPP-PA14): pyrH (Q02RC6; by sequence model)
- Pseudomonas entomophila (strain DSM 28517 / CCUG 61470 / CECT 7985 / L48): pyrH (Q1I628; by sequence model)
- Pseudomonas fluorescens (strain ATCC BAA-477 / NRRL B-23932 / Pf-5): pyrH (Q4KHH4; by sequence model)
- Pseudomonas fluorescens (strain Pf0-1): pyrH (Q3KHB0; by sequence model)
- Pseudomonas paraeruginosa (strain DSM 24068 / PA7) (Pseudomonas aeruginosa (strain PA7)): pyrH (A6V1D4; by sequence model)
- Pseudomonas putida (strain ATCC 47054 / DSM 6125 / CFBP 8728 / NCIMB 11950 / KT2440): pyrH (Q88MH8; by sequence model)
- Pseudomonas putida (strain ATCC 700007 / DSM 6899 / JCM 31910 / BCRC 17059 / LMG 24140 / F1): pyrH (A5W848; by sequence model)
- Pseudomonas savastanoi pv. phaseolicola (strain 1448A / Race 6) (Pseudomonas syringae pv. phaseolicola (strain 1448A / Race 6)): pyrH (Q48F61; by sequence model)
- Pseudomonas syringae pv. syringae (strain B728a): pyrH (Q4ZWS6; by sequence model)
- Pseudomonas syringae pv. tomato (strain ATCC BAA-871 / DC3000): pyrH (Q886P1; by sequence model)
- Pseudothermotoga lettingae (strain ATCC BAA-301 / DSM 14385 / NBRC 107922 / TMO) (Thermotoga lettingae): pyrH (A8F5E8; by sequence model)
- Psychrobacter arcticus (strain DSM 17307 / VKM B-2377 / 273-4): pyrH (Q4FRH5; by sequence model)
- Psychrobacter cryohalolentis (strain ATCC BAA-1226 / DSM 17306 / VKM B-2378 / K5): pyrH (Q1QA12; by sequence model)
- Psychrobacter sp. (strain PRwf-1): pyrH (A5WGF1; by sequence model)
- Psychromonas ingrahamii (strain DSM 17664 / CCUG 51855 / 37): pyrH (A1SYW1; by sequence model)
- Pyrobaculum aerophilum (strain ATCC 51768 / DSM 7523 / JCM 9630 / CIP 104966 / NBRC 100827 / IM2): pyrH (Q8ZTP3; by sequence model)
- Pyrobaculum arsenaticum (strain DSM 13514 / JCM 11321 / PZ6): pyrH (A4WLE9; by sequence model)
- Pyrobaculum calidifontis (strain DSM 21063 / JCM 11548 / VA1): pyrH (A3MX54; by sequence model)
- Pyrobaculum islandicum (strain DSM 4184 / JCM 9189 / GEO3): pyrH (A1RRX6; by sequence model)
- Pyrobaculum neutrophilum (strain DSM 2338 / JCM 9278 / NBRC 100436 / V24Sta) (Thermoproteus neutrophilus): pyrH (B1Y9Y6; by sequence model)
- Pyrococcus abyssi (strain GE5 / Orsay): pyrH (Q9V0P2; by sequence model)
- Pyrococcus furiosus (strain ATCC 43587 / DSM 3638 / JCM 8422 / Vc1): pyrH (Q8U122)
- Pyrococcus horikoshii (strain ATCC 700860 / DSM 12428 / JCM 9974 / NBRC 100139 / OT-3): pyrH (O50116; by sequence model)
- Ralstonia nicotianae (strain ATCC BAA-1114 / GMI1000) (Ralstonia solanacearum): pyrH (Q8XZI9; by sequence model)
- Rattus norvegicus (Rat): Cmpk1 (Q4KM73; by sequence model)
- Rhizobium etli (strain ATCC 51251 / DSM 11541 / JCM 21823 / NBRC 15573 / CFN 42): pyrH (Q2K8Y5; by sequence model)
- Rhizobium johnstonii (strain DSM 114642 / LMG 32736 / 3841) (Rhizobium leguminosarum bv. viciae): pyrH (Q1MH52; by sequence model)
- Rhizobium meliloti (strain 1021) (Ensifer meliloti) (Sinorhizobium meliloti): pyrH (Q92Q53; by sequence model)
- Rhizorhabdus wittichii (strain DSM 6014 / CCUG 31198 / JCM 15750 / NBRC 105917 / EY 4224 / RW1) (Sphingomonas wittichii): pyrH (A5V3G4; by sequence model)
- Rhodococcus jostii (strain RHA1): pyrH (Q0S283; by sequence model)
- Rhodopirellula baltica (strain DSM 10527 / NCIMB 13988 / SH1): pyrH (Q7UTH1; by sequence model)
- Rhodopseudomonas palustris (strain ATCC BAA-98 / CGA009): pyrH (Q6N5Q3; by sequence model)
- Rhodopseudomonas palustris (strain BisA53): pyrH (Q07NJ1; by sequence model)
- Rhodopseudomonas palustris (strain BisB18): pyrH (Q215E7; by sequence model)
- Rhodopseudomonas palustris (strain BisB5): pyrH (Q136A6; by sequence model)
- Rhodopseudomonas palustris (strain HaA2): pyrH (Q2IW82; by sequence model)
- Rhodospirillum rubrum (strain ATCC 11170 / ATH 1.1.1 / DSM 467 / LMG 4362 / NCIMB 8255 / S1): pyrH (Q2RU07; by sequence model)
- Rickettsia akari (strain Hartford): pyrH (A8GMC4; by sequence model)
- Rickettsia bellii (strain OSU 85-389): pyrH (A8GV49; by sequence model)
- Rickettsia bellii (strain RML369-C): pyrH (Q1RHF2; by sequence model)
- Rickettsia canadensis (strain McKiel): pyrH (A8EXM4; by sequence model)
- Rickettsia conorii (strain ATCC VR-613 / Malish 7): pyrH (Q92J71; by sequence model)
- Rickettsia felis (strain ATCC VR-1525 / URRWXCal2) (Rickettsia azadi): pyrH (Q4UKF4; by sequence model)
- Rickettsia massiliae (strain Mtu5): pyrH (A8F0R3; by sequence model)
- Rickettsia prowazekii (strain Madrid E): pyrH (Q9ZE07; by sequence model)
- Rickettsia rickettsii (strain Sheila Smith): pyrH (A8GQY1; by sequence model)
- Rickettsia typhi (strain ATCC VR-144 / Wilmington): pyrH (Q68XL3; by sequence model)
- Roseiflexus sp. (strain RS-1): pyrH (A5UUV0; by sequence model)
- Roseobacter denitrificans (strain ATCC 33942 / OCh 114) (Erythrobacter sp. (strain OCh 114)) (Roseobacter denitrificans): pyrH (Q166F6; by sequence model)
- Rubrobacter xylanophilus (strain DSM 9941 / JCM 11954 / NBRC 16129 / PRD-1): pyrH (Q1AW66; by sequence model)
- Ruegeria pomeroyi (strain ATCC 700808 / DSM 15171 / DSS-3) (Silicibacter pomeroyi): pyrH (Q5LSV4; by sequence model)
- Ruegeria sp. (strain TM1040) (Silicibacter sp.): pyrH (Q1GGR9; by sequence model)
- Ruthia magnifica subsp. Calyptogena magnifica: pyrH (A1AVT7; by sequence model)
- Saccharolobus islandicus (strain L.S.2.15 / Lassen #1) (Sulfolobus islandicus): pyrH (C3MPM9; by sequence model)
- Saccharolobus islandicus (strain M.14.25 / Kamchatka #1) (Sulfolobus islandicus): pyrH (C3MYM3; by sequence model)
- Saccharolobus islandicus (strain M.16.27) (Sulfolobus islandicus): pyrH (C3N5A5; by sequence model)
- Saccharolobus islandicus (strain M.16.4 / Kamchatka #3) (Sulfolobus islandicus): pyrH (C4KGX1; by sequence model)
- Saccharolobus islandicus (strain Y.G.57.14 / Yellowstone #1) (Sulfolobus islandicus): pyrH (C3NDV9; by sequence model)
- Saccharolobus islandicus (strain Y.N.15.51 / Yellowstone #2) (Sulfolobus islandicus): pyrH (C3NHU4; by sequence model)
- Saccharolobus solfataricus (strain ATCC 35092 / DSM 1617 / JCM 11322 / P2) (Sulfolobus solfataricus): pyrH (Q97ZE2)
- Saccharophagus degradans (strain 2-40 / ATCC 43961 / DSM 17024): pyrH (Q21HH4; by sequence model)
- Saccharopolyspora erythraea (strain ATCC 11635 / DSM 40517 / JCM 4748 / NBRC 13426 / NCIMB 8594 / NRRL 2338): pyrH (A4FMD5; by sequence model)
- Salinibacter ruber (strain DSM 13855 / M31): pyrH (Q2S6J2; by sequence model)
- Salmonella choleraesuis (strain SC-B67): pyrH (Q57T37; by sequence model)
- Salmonella paratyphi A (strain ATCC 9150 / SARB42): pyrH (Q5PD61; by sequence model)
- Salmonella typhi: pyrH (P65934; by sequence model)
- Salmonella typhimurium (strain LT2 / SGSC1412 / ATCC 700720): pyrH (P65933)
- Schizosaccharomyces pombe (strain 972 / ATCC 24843) (Fission yeast): SPCC1795.05c (O59771; by sequence model)
- Serratia proteamaculans (strain 568): pyrH (A8GIE4; by sequence model)
- Shewanella amazonensis (strain ATCC BAA-1098 / SB2B): pyrH (A1S4P2; by sequence model)
- Shewanella baltica (strain OS155 / ATCC BAA-1091): pyrH (A3D2K7; by sequence model)
- Shewanella baltica (strain OS185): pyrH (A6WLA8; by sequence model)
- Shewanella denitrificans (strain OS217 / ATCC BAA-1090 / DSM 15013): pyrH (Q12NY5; by sequence model)
- Shewanella frigidimarina (strain NCIMB 400): pyrH (Q085E0; by sequence model)
- Shewanella loihica (strain ATCC BAA-1088 / PV-4): pyrH (A3QGA1; by sequence model)
- Shewanella oneidensis (strain ATCC 700550 / JCM 31522 / CIP 106686 / LMG 19005 / NCIMB 14063 / MR-1): pyrH (Q8EGH3; by sequence model)
- Shewanella putrefaciens (strain CN-32 / ATCC BAA-453): pyrH (A4Y545; by sequence model)
- Shewanella sp. (strain ANA-3): pyrH (A0KZ21; by sequence model)
- Shewanella sp. (strain MR-4): pyrH (Q0HGV7; by sequence model)
- Shewanella sp. (strain MR-7): pyrH (Q0HT64; by sequence model)
- Shewanella sp. (strain W3-18-1): pyrH (A1RLM5; by sequence model)
- Shigella boydii serotype 4 (strain Sb227): pyrH (Q325W9; by sequence model)
- Shigella dysenteriae serotype 1 (strain Sd197): pyrH (Q32JT8; by sequence model)
- Shigella flexneri: pyrH (P0A7F2; by sequence model)
- Shigella flexneri serotype 5b (strain 8401): pyrH (Q0T838; by sequence model)
- Shigella sonnei (strain Ss046): pyrH (Q3Z5I7; by sequence model)
- Shouchella clausii (strain KSM-K16) (Alkalihalobacillus clausii): pyrH (Q5WFT0; by sequence model)
- Sinorhizobium medicae (strain WSM419) (Ensifer medicae): pyrH (A6U8K4; by sequence model)
- Sodalis glossinidius (strain morsitans): pyrH (Q2NRK9; by sequence model)
- Solibacter usitatus (strain Ellin6076): pyrH (Q02AL3; by sequence model)
- Sphingopyxis alaskensis (strain DSM 13593 / LMG 18877 / RB2256) (Sphingomonas alaskensis): pyrH (Q1GRQ2; by sequence model)
- Staphylococcus aureus (strain COL): pyrH (Q5HGH3; by sequence model)
- Staphylococcus aureus (strain MRSA252): pyrH (Q6GHH7; by sequence model)
- Staphylococcus aureus (strain MSSA476): pyrH (Q6G9V5; by sequence model)
- Staphylococcus aureus (strain MW2): pyrH (P65937; by sequence model)
- Staphylococcus aureus (strain Mu3 / ATCC 700698): pyrH (A7X1N6; by sequence model)
- Staphylococcus aureus (strain Mu50 / ATCC 700699): pyrH (P65935; by sequence model)
- Staphylococcus aureus (strain N315): pyrH (P65936; by sequence model)
- Staphylococcus aureus (strain NCTC 8325 / PS 47): pyrH (Q2FZ22)
- Staphylococcus aureus (strain Newman): pyrH (A6QGF8; by sequence model)
- Staphylococcus aureus (strain USA300): pyrH (Q2FHI0; by sequence model)
- Staphylococcus aureus (strain bovine RF122 / ET3-1): pyrH (Q2YXL0; by sequence model)
- Staphylococcus epidermidis (strain ATCC 12228 / FDA PCI 1200): pyrH (Q8CSU1; by sequence model)
- Staphylococcus epidermidis (strain ATCC 35984 / DSM 28319 / BCRC 17069 / CCUG 31568 / BM 3577 / RP62A): pyrH (Q5HPT3; by sequence model)
- Staphylococcus haemolyticus (strain JCSC1435): pyrH (Q4L5W0; by sequence model)
- Staphylococcus saprophyticus subsp. saprophyticus (strain ATCC 15305 / DSM 20229 / NCIMB 8711 / NCTC 7292 / S-41): pyrH (Q49X43; by sequence model)
- Staphylothermus marinus (strain ATCC 43588 / DSM 3639 / JCM 9404 / F1): pyrH (A3DMM2; by sequence model)
- Streptococcus agalactiae serotype III (strain NEM316): pyrH (Q8E431; by sequence model)
- Streptococcus agalactiae serotype Ia (strain ATCC 27591 / A909 / CDC SS700): pyrH (Q3K010; by sequence model)
- Streptococcus agalactiae serotype V (strain ATCC BAA-611 / 2603 V/R): pyrH (Q8DYG8; by sequence model)
- Streptococcus gordonii (strain Challis / ATCC 35105 / BCRC 15272 / CH1 / DL1 / V288): pyrH (A8AY71; by sequence model)
- Streptococcus mutans serotype c (strain ATCC 700610 / UA159): pyrH (Q8DSY1; by sequence model)
- Streptococcus pneumoniae (strain ATCC BAA-255 / R6): pyrH (Q8DQ50; by sequence model)
- Streptococcus pneumoniae serotype 2 (strain D39 / NCTC 7466): pyrH (Q04KY1; by sequence model)
- Streptococcus pneumoniae serotype 4 (strain ATCC BAA-334 / TIGR4): pyrH (Q97R83)
- Streptococcus pyogenes serotype M1: pyrH (P65938; by sequence model)
- Streptococcus pyogenes serotype M12 (strain MGAS2096): pyrH (Q1JD59; by sequence model)
- Streptococcus pyogenes serotype M12 (strain MGAS9429): pyrH (Q1JN32; by sequence model)
- Streptococcus pyogenes serotype M18 (strain MGAS8232): pyrH (P65940; by sequence model)
- Streptococcus pyogenes serotype M2 (strain MGAS10270): pyrH (Q1JI78; by sequence model)
- Streptococcus pyogenes serotype M28 (strain MGAS6180): pyrH (Q48UX7; by sequence model)
- Streptococcus pyogenes serotype M3 (strain ATCC BAA-595 / MGAS315): pyrH (P0DD72; by sequence model)
- Streptococcus pyogenes serotype M3 (strain SSI-1): pyrH (P0DD73; by sequence model)
- Streptococcus pyogenes serotype M4 (strain MGAS10750): pyrH (Q1J833; by sequence model)
- Streptococcus pyogenes serotype M5 (strain Manfredo): pyrH (A2RG31; by sequence model)
- Streptococcus pyogenes serotype M6 (strain ATCC BAA-946 / MGAS10394): pyrH (Q5XDH4; by sequence model)
- Streptococcus sanguinis (strain SK36): pyrH (A3CPA3; by sequence model)
- Streptococcus suis (strain 05ZYH33): pyrH (A4VW04; by sequence model)
- Streptococcus suis (strain 98HAH33): pyrH (A4W2B2; by sequence model)
- Streptococcus thermophilus (strain ATCC BAA-250 / LMG 18311): pyrH (Q5M5N0; by sequence model)
- Streptococcus thermophilus (strain ATCC BAA-491 / LMD-9): pyrH (Q03M16; by sequence model)
- Streptococcus thermophilus (strain CNRZ 1066): pyrH (Q5M141; by sequence model)
- Streptomyces avermitilis (strain ATCC 31267 / DSM 46492 / JCM 5070 / NBRC 14893 / NCIMB 12804 / NRRL 8165 / MA-4680): pyrH (Q82JX9; by sequence model)
- Streptomyces coelicolor (strain ATCC BAA-471 / A3(2) / M145): pyrH (O69913; by sequence model)
- Stutzerimonas stutzeri (strain A1501) (Pseudomonas stutzeri): pyrH (A4VJS3; by sequence model)
- Sulfolobus acidocaldarius (strain ATCC 33909 / DSM 639 / JCM 8929 / NBRC 15157 / NCIMB 11770): pyrH (Q4J986; by sequence model)
- Sulfurimonas denitrificans (strain ATCC 33889 / DSM 1251) (Thiomicrospira denitrificans (strain ATCC 33889 / DSM 1251)): pyrH (Q30SN5; by sequence model)
- Sulfurisphaera tokodaii (strain DSM 16993 / JCM 10545 / NBRC 100140 / 7) (Sulfolobus tokodaii): pyrH (Q971S6; by sequence model)
- Sulfurovum sp. (strain NBC37-1): pyrH (A6QB35; by sequence model)
- Sus scrofa (Pig): CMPK1 (Q29561; by sequence model)
- Symbiobacterium thermophilum (strain DSM 24528 / JCM 14929 / IAM 14863 / T): pyrH (Q67PB5; by sequence model)
- Synechococcus elongatus (strain ATCC 33912 / PCC 7942 / FACHB-805) (Anacystis nidulans R2): pyrH (Q31QY1; by sequence model)
- Synechococcus sp. (strain ATCC 27144 / PCC 6301 / SAUG 1402/1) (Anacystis nidulans): pyrH (Q5N3B6; by sequence model)
- Synechococcus sp. (strain CC9311): pyrH (Q0I8L5; by sequence model)
- Synechococcus sp. (strain CC9605): pyrH (Q3ALP7; by sequence model)
- Synechococcus sp. (strain CC9902): pyrH (Q3AV98; by sequence model)
- Synechococcus sp. (strain JA-2-3B'a(2-13)) (Cyanobacteria bacterium Yellowstone B-Prime): pyrH (Q2JJE2; by sequence model)
- Synechococcus sp. (strain JA-3-3Ab) (Cyanobacteria bacterium Yellowstone A-Prime): pyrH (Q2JS42; by sequence model)
- Synechococcus sp. (strain RCC307): pyrH (A5GSA3; by sequence model)
- Synechococcus sp. (strain WH7803): pyrH (A5GJF0; by sequence model)
- Synechocystis sp. (strain ATCC 27184 / PCC 6803 / Kazusa): pyrH (P74457; by sequence model)
- Syntrophobacter fumaroxidans (strain DSM 10017 / MPOB): pyrH (A0LJ65; by sequence model)
- Syntrophomonas wolfei subsp. wolfei (strain DSM 2245B / Goettingen): pyrH (Q0AYK2; by sequence model)
- Syntrophotalea carbinolica (strain DSM 2380 / NBRC 103641 / GraBd1) (Pelobacter carbinolicus): pyrH (Q3A397; by sequence model)
- Syntrophus aciditrophicus (strain SB): pyrH (Q2LTQ5; by sequence model)
- Thermobifida fusca (strain YX): pyrH (Q47S51; by sequence model)
- Thermococcus gammatolerans (strain DSM 15229 / JCM 11827 / EJ3): pyrH (C5A3Q1; by sequence model)
- Thermococcus kodakarensis (strain ATCC BAA-918 / JCM 12380 / KOD1) (Pyrococcus kodakaraensis (strain KOD1)): pyrH (Q5JFZ7; by sequence model)
- Thermococcus onnurineus (strain NA1): pyrH (B6YXE5; by sequence model)
- Thermococcus sibiricus (strain DSM 12597 / MM 739): pyrH (C6A429; by sequence model)
- Thermofilum pendens (strain DSM 2475 / Hrk 5): pyrH (A1RXJ4; by sequence model)
- Thermoplasma acidophilum (strain ATCC 25905 / DSM 1728 / JCM 9062 / NBRC 15155 / AMRC-C165): pyrH (Q9HKV7; by sequence model)
- Thermoplasma volcanium (strain ATCC 51530 / DSM 4299 / JCM 9571 / NBRC 15438 / GSS1): pyrH (Q97B72; by sequence model)
- Thermosipho melanesiensis (strain DSM 12029 / CIP 104789 / BI429): pyrH (A6LK98; by sequence model)
- Thermosynechococcus vestitus (strain NIES-2133 / IAM M-273 / BP-1): pyrH (Q8DM63; by sequence model)
- Thermotoga maritima (strain ATCC 43589 / DSM 3109 / JCM 10099 / NBRC 100826 / MSB8): pyrH (Q9X1U0; by sequence model)
- Thermotoga petrophila (strain ATCC BAA-488 / DSM 13995 / JCM 10881 / RKU-1): pyrH (A5ILX9; by sequence model)
- Thermus thermophilus (strain ATCC 27634 / DSM 579 / HB8): pyrH (P43891; by sequence model)
- Thermus thermophilus (strain ATCC BAA-163 / DSM 7039 / HB27): pyrH (Q72KD9; by sequence model)
- Thiobacillus denitrificans (strain ATCC 25259 / T1): pyrH (Q3SKN7; by sequence model)
- Trichodesmium erythraeum (strain IMS101): pyrH (Q10Y48; by sequence model)
- Trichormus variabilis (strain ATCC 29413 / PCC 7937) (Anabaena variabilis): pyrH (Q3MFI4; by sequence model)
- Tropheryma whipplei (strain TW08/27) (Whipple's bacillus): pyrH (Q83HZ6; by sequence model)
- Tropheryma whipplei (strain Twist) (Whipple's bacillus): pyrH (Q83G72; by sequence model)
- Ureaplasma parvum serovar 3 (strain ATCC 700970): pyrH (Q9PPX6)
- Verminephrobacter eiseniae (strain EF01-2): pyrH (A1WHU4; by sequence model)
- Vesicomyosocius okutanii subsp. Calyptogena okutanii (strain HA): pyrH (A5CXD7; by sequence model)
- Vibrio campbellii (strain ATCC BAA-1116): pyrH (A7N1X5; by sequence model)
- Vibrio cholerae serotype O1 (strain ATCC 39315 / El Tor Inaba N16961): pyrH (Q9KPV4; by sequence model)
- Vibrio cholerae serotype O1 (strain ATCC 39541 / Classical Ogawa 395 / O395): pyrH (A5F619; by sequence model)
- Vibrio parahaemolyticus serotype O3:K6 (strain RIMD 2210633): pyrH (Q87ME0; by sequence model)
- Vibrio vulnificus (strain CMCP6): pyrH (Q8DBF9; by sequence model)
- Vibrio vulnificus (strain YJ016): pyrH (Q7MIG2; by sequence model)
- Wigglesworthia glossinidia brevipalpis: pyrH (Q8D2G4; by sequence model)
- Wolbachia pipientis wMel: pyrH (Q73HM2; by sequence model)
- Wolbachia sp. subsp. Brugia malayi (strain TRS): pyrH (Q5GRI0; by sequence model)
- Wolinella succinogenes (strain ATCC 29543 / DSM 1740 / CCUG 13145 / JCM 31913 / LMG 7466 / NCTC 11488 / FDC 602W) (Vibrio succinogenes): pyrH (Q7MAH8; by sequence model)
- Xanthomonas campestris pv. campestris (strain 8004): pyrH (Q4USQ8; by sequence model)
- Xanthomonas campestris pv. campestris (strain ATCC 33913 / DSM 3586 / NCPPB 528 / LMG 568 / P 25): pyrH (P59009; by sequence model)
- Xanthomonas citri pv. citri (strain 306): pyrH (P59008; by sequence model)
- Xanthomonas euvesicatoria pv. vesicatoria (strain 85-10) (Xanthomonas campestris pv. vesicatoria): pyrH (Q3BVK6; by sequence model)
- Xanthomonas oryzae pv. oryzae (strain KACC10331 / KXO85): pyrH (Q5H1E3; by sequence model)
- Xanthomonas oryzae pv. oryzae (strain MAFF 311018): pyrH (Q2P4A8; by sequence model)
- Xenopus laevis (African clawed frog): cmpk1 (Q7ZX23; by sequence model)
- Xenopus tropicalis (Western clawed frog) (Silurana tropicalis): cmpk1 (Q28H12; by sequence model)
- Xylella fastidiosa (strain 9a5c): pyrH (Q9PEH0; by sequence model)
- Xylella fastidiosa (strain Temecula1 / ATCC 700964): pyrH (Q87EH1; by sequence model)
- Yersinia enterocolitica serotype O:8 / biotype 1B (strain NCTC 13174 / 8081): pyrH (A1JP80; by sequence model)
- Yersinia pestis: pyrH (Q8ZH64; by sequence model)
- Yersinia pestis (strain Pestoides F): pyrH (A4TL89; by sequence model)
- Yersinia pestis bv. Antiqua (strain Antiqua): pyrH (Q1CAN2; by sequence model)
- Yersinia pestis bv. Antiqua (strain Nepal516): pyrH (Q1CFE9; by sequence model)
- Yersinia pseudotuberculosis serotype I (strain IP32953): pyrH (Q667J1; by sequence model)
- Yersinia pseudotuberculosis serotype O:1b (strain IP 31758): pyrH (A7FFH1; by sequence model)
- Zymomonas mobilis subsp. mobilis (strain ATCC 31821 / ZM4 / CP4): pyrH (Q9X5E9; by sequence model)

Literature: PMID:16095620

Enzyme classification: EC 2.7.4.14, UMP/CMP kinase; EC 2.7.4.22, UMP kinase
Gene Ontology function: GO:0033862 UMP kinase activity
Cross-references: Reactome R-HSA-73548.7; EcoCyc RXN-12002; MetaCyc RXN-12002; Reactome R-HSA-75125.7; KEGG R00158
Rhea entry RHEA:24400. (part 2 of 2)
